Organism: Mus musculus
Source: PhosphoSitePlus regulatory sites

Modified sites with a known effect (1):
- S774 phosphorylation: SVPAGRRsPTSSPTP | function: molecular association, regulation | process: endocytosis, inhibited | protein binding: ITSN1 (disrupted) | note: peptide interferes with VGLUT1 binding to ITSN1;  diurnal variations in the phosphorylation | PMID 29199069

Protein: Dnm1 (dynamin 1)
Protein type: EC 3.6.5.5; Hydrolase; Microtubule-binding; Motility/polarity/chemotaxis; Motor; Vesicle
UniProt: P39053
